hypeptin biosynthetic gene cluster from Lysobacter sp. K5869 (MIBiG BGC0002126)

Organism: Lysobacter sp. K5869 (NCBI taxon 2820808)
Biosynthetic class: NRPS, Type I (thioesterases J5226_16940 (Type I); release by macrolactonization)
Locus: CP072597.1, positions 3896012-3931610. Evidence linking the locus to the compound: Enzymatic assays
Annotation: completeness complete, quality questionable.

Compounds
hypeptin: SMILES CC[C@H](C)[C@H]1C(=O)O[C@@H]([C@H](C(=O)NC(C(=O)N[C@@H](C(=O)N1)[C@H](C(C)C)O)[C@@H](C2=CC=C(C=C2)O)O)NC(=O)[C@H]([C@@H](C(=O)N)O)NC(=O)[C@H](CCCN=C(N)N)NC(=O)[C@@H](CC(C)C)NC(=O)[C@H](C)N)C(=O)N; bioactivity: antibacterial; structure evidence: NMR; Mass spectrometry; database ids pubchem:121225236, npatlas:NPA020717

Genes, in cluster order
J5226_16915 (QWP75299.1; 1028 aa, - strand): efflux RND transporter permease subunit. predicted role: transport
J5226_16920 (QWP75300.1; 371 aa, - strand): efflux RND transporter periplasmic adaptor subunit. predicted role: transport
J5226_16925 (QWP75301.1; 320 aa, - strand): Fe(II)/alpha-ketoglutarate dependent hydroxylase. predicted role: biosynthetic, additional; domain order TauD
J5226_16930 (QWP75302.1; 589 aa, - strand): ABC transporter ATP-binding protein. predicted role: transport
J5226_16935 (QWP75303.1; 531 aa, - strand): non-heme diiron monooxygenase
J5226_16940 (QWP75304.1; 2447 aa, - strand): non-ribosomal peptide synthase. predicted role: biosynthetic; domain order Condensation_LCL - AMP-binding - PCP - Condensation_LCL - AMP-binding - PCP - Thioesterase
J5226_16945 (QWP75305.1; 6491 aa, - strand): non-ribosomal peptide synthase. predicted role: biosynthetic; domain order AMP-binding - PCP - Condensation_LCL - AMP-binding - PCP - Condensation_Dual - AMP-binding - PCP - Condensation_Dual - AMP-binding - PCP - Condensation_LCL - Condensation_LCL - AMP-binding - PCP - Condensation_Dual - AMP-binding - PCP

Assembly line
Module 1 on J5226_16945 (NRPS type1): adenylation selecting alanine [Structure-based inference [PMID 33768646]]
Module 2 on J5226_16945 (NRPS type1): condensation (LCL) - adenylation selecting leucine [Structure-based inference [PMID 33768646]]
Module 3 on J5226_16945 (NRPS type1): condensation (Dual) - adenylation selecting arginine [Structure-based inference [PMID 33768646]]
Module 4 on J5226_16945 (NRPS type1): condensation (Dual) - adenylation selecting asparagine [Structure-based inference [PMID 33768646]]
Module 5 on J5226_16945 (NRPS type1): condensation (LCL) - adenylation selecting asparagine [Structure-based inference [PMID 33768646]]
Module 6 on J5226_16945 (NRPS type1): condensation (Dual) - adenylation selecting tyrosine [Structure-based inference [PMID 33768646]]
Module 7 on J5226_16940 (NRPS type1): condensation (LCL) - adenylation selecting leucine [Structure-based inference [PMID 33768646]]
Module 8 on J5226_16940 (NRPS type1): condensation (LCL) - adenylation selecting isoleucine [Structure-based inference [PMID 33768646]]

References: PMID 33768646